Organism: Thermoanaerobacter italicus Ab9
Source: RegPrecise 3
Regulator type: Transcription factor
Regulation mode: repressor
Size: 1 genes in 1 operons
Method: comparative genomics reconstruction; positions are relative to the first gene's start codon

Regulated operons:
- bioY1. Site: TTGTTAAC-(15)-GTTGACAA at -86 (score 9). Genes: bioY1 (Thit_0733): Substrate-specific component BioY of biotin ECF transporter.

Regulon: BirA regulon
Biological process: Biotin biosynthesis
Effector: Biotin
Regulator family: BirA
Regulator locus tag: Thit_1765
Regulog: BirA - Thermoanaerobacterales
